Pathway: oxidative phosphorylation
Organism: Pongo abelii (Sumatran orangutan) (Pongo pygmaeus abelii)

Class: Energy metabolism

Member: Cytochrome c oxidase subunit 5B, mitochondrial, gene COX5B, UniProt Q5REG2
  Location: Mitochondrion inner membrane; Peripheral membrane protein; Matrix side
  Function: Component of the cytochrome c oxidase, the last enzyme in the mitochondrial electron transport chain which drives oxidative phosphorylation. The respiratory chain contains 3 multisubunit complexes succinate dehydrogenase (complex II, CII), ubiquinol-cytochrome c oxidoreductase (cytochrome b-c1 complex, complex III, CIII) and cytochrome c oxidase (complex IV, CIV), that cooperate to transfer electrons derived from NADH and succinate to molecular oxygen, creating an electrochemical gradient over the inner membrane that drives transmembrane transport and the ATP synthase. Cytochrome c oxidase is the component of the respiratory chain that catalyzes the reduction of oxygen to water. Electrons originating from reduced cytochrome c in the intermembrane space (IMS) are transferred via the dinuclear copper A center (CU(A)) of subunit 2 and heme A of subunit 1 to the active site in subunit 1, a binuclear center (BNC) formed by heme A3 and copper B (CU(B)). The BNC reduces molecular oxygen to 2 water molecules using 4 electrons from cytochrome c in the IMS and 4 protons from the mitochondrial matrix.
  Evidence for the pathway: by similarity
Member: Cytochrome c oxidase subunit 6A2, mitochondrial, gene COX6A2, UniProt Q5RC38
  Location: Mitochondrion inner membrane; Single-pass membrane protein
  Function: Component of the cytochrome c oxidase, the last enzyme in the mitochondrial electron transport chain which drives oxidative phosphorylation. The respiratory chain contains 3 multisubunit complexes succinate dehydrogenase (complex II, CII), ubiquinol-cytochrome c oxidoreductase (cytochrome b-c1 complex, complex III, CIII) and cytochrome c oxidase (complex IV, CIV), that cooperate to transfer electrons derived from NADH and succinate to molecular oxygen, creating an electrochemical gradient over the inner membrane that drives transmembrane transport and the ATP synthase. Cytochrome c oxidase is the component of the respiratory chain that catalyzes the reduction of oxygen to water. Electrons originating from reduced cytochrome c in the intermembrane space (IMS) are transferred via the dinuclear copper A center (CU(A)) of subunit 2 and heme A of subunit 1 to the active site in subunit 1, a binuclear center (BNC) formed by heme A3 and copper B (CU(B)). The BNC reduces molecular oxygen to 2 water molecules unsing 4 electrons from cytochrome c in the IMS and 4 protons from the mitochondrial matrix. Plays a role in the assembly and stabilization of complex IV (By similarity).
  Evidence for the pathway: by similarity
Member: Cytochrome c oxidase subunit 6B1, gene COX6B1, UniProt Q5RCT0
  Location: Mitochondrion inner membrane; Peripheral membrane protein; Intermembrane side
  Function: Component of the cytochrome c oxidase, the last enzyme in the mitochondrial electron transport chain which drives oxidative phosphorylation. The respiratory chain contains 3 multisubunit complexes succinate dehydrogenase (complex II, CII), ubiquinol-cytochrome c oxidoreductase (cytochrome b-c1 complex, complex III, CIII) and cytochrome c oxidase (complex IV, CIV), that cooperate to transfer electrons derived from NADH and succinate to molecular oxygen, creating an electrochemical gradient over the inner membrane that drives transmembrane transport and the ATP synthase. Cytochrome c oxidase is the component of the respiratory chain that catalyzes the reduction of oxygen to water. Electrons originating from reduced cytochrome c in the intermembrane space (IMS) are transferred via the dinuclear copper A center (CU(A)) of subunit 2 and heme A of subunit 1 to the active site in subunit 1, a binuclear center (BNC) formed by heme A3 and copper B (CU(B)). The BNC reduces molecular oxygen to 2 water molecules using 4 electrons from cytochrome c in the IMS and 4 protons from the mitochondrial matrix.
  Evidence for the pathway: by similarity
Member: Cytochrome c oxidase subunit 7B, mitochondrial, gene COX7B, UniProt Q5R9K2
  Location: Mitochondrion inner membrane; Single-pass membrane protein
  Function: Component of the cytochrome c oxidase, the last enzyme in the mitochondrial electron transport chain which drives oxidative phosphorylation. The respiratory chain contains 3 multisubunit complexes succinate dehydrogenase (complex II, CII), ubiquinol-cytochrome c oxidoreductase (cytochrome b-c1 complex, complex III, CIII) and cytochrome c oxidase (complex IV, CIV), that cooperate to transfer electrons derived from NADH and succinate to molecular oxygen, creating an electrochemical gradient over the inner membrane that drives transmembrane transport and the ATP synthase. Cytochrome c oxidase is the component of the respiratory chain that catalyzes the reduction of oxygen to water. Electrons originating from reduced cytochrome c in the intermembrane space (IMS) are transferred via the dinuclear copper A center (CU(A)) of subunit 2 and heme A of subunit 1 to the active site in subunit 1, a binuclear center (BNC) formed by heme A3 and copper B (CU(B)). The BNC reduces molecular oxygen to 2 water molecules using 4 electrons from cytochrome c in the IMS and 4 protons from the mitochondrial matrix (By similarity). Plays a role in proper central nervous system (CNS) development in vertebrates (By similarity).
  Evidence for the pathway: by similarity
Member: Cytochrome c oxidase subunit 1, gene MT-CO1, UniProt P92692, EC 7.1.1.9
  4 Fe(II)-[cytochrome c] + O2 + 8 H(+)(in) => 4 Fe(III)-[cytochrome c] + 2 H2O + 4 H(+)(out) [RHEA:11436]
  Cofactors: heme, Cu cation
  Location: Mitochondrion inner membrane; Multi-pass membrane protein
  Function: Component of the cytochrome c oxidase, the last enzyme in the mitochondrial electron transport chain which drives oxidative phosphorylation. The respiratory chain contains 3 multisubunit complexes succinate dehydrogenase (complex II, CII), ubiquinol-cytochrome c oxidoreductase (cytochrome b-c1 complex, complex III, CIII) and cytochrome c oxidase (complex IV, CIV), that cooperate to transfer electrons derived from NADH and succinate to molecular oxygen, creating an electrochemical gradient over the inner membrane that drives transmembrane transport and the ATP synthase. Cytochrome c oxidase is the component of the respiratory chain that catalyzes the reduction of oxygen to water. Electrons originating from reduced cytochrome c in the intermembrane space (IMS) are transferred via the dinuclear copper A center (CU(A)) of subunit 2 and heme A of subunit 1 to the active site in subunit 1, a binuclear center (BNC) formed by heme A3 and copper B (CU(B)). The BNC reduces molecular oxygen to 2 water molecules using 4 electrons from cytochrome c in the IMS and 4 protons from the mitochondrial matrix.
  Evidence for the pathway: by similarity
